Reaction: 3 S-adenosyl-L-homocysteine + [Fructose-bisphosphate aldolase]-N6,N6,N6-trimethyl-L-lysine = 3 S-adenosyl-L-methionine + [fructose-bisphosphate aldolase]-lysine
Not balanced or not checked.

The same reaction in each source database:
- MetaCyc: 3 S-adenosyl-L-methionine + [fructose-bisphosphate aldolase]-lysine => 3 S-adenosyl-L-homocysteine + a [fructose-bisphosphate aldolase]-N6,N6,N6-trimethyl-L-lysine + 3 H+

Names: [fructose-bisphosphate aldolase]-lysine N-methyltransferase
EC numbers: 2.1.1.259 ([fructose-bisphosphate aldolase]-lysine N-methyltransferase)
Source identifiers: MetaCyc RXN-13588
MetaNetX MNXR118185
